Target: hsa-miR-138-1*
Organism: Homo sapiens
Identifier: MIMAT0004607

Regulation collected from pathway and interaction resources:
1. GATA3 (Trans-acting T-cell-specific transcription factor GATA-3) induces transcription of hsa-miR-138-1* [TransmiR; PMID 25339353]